MNXR111859: 3-carbamoyl-2-phenylpropionaldehyde:NAD+ oxidoreductase

Reaction: NADH (MNXM10) + H(+) (MNXM1) + 3-Carbamoyl-2-phenylpropionic acid (MNXM6085) = 3-Carbamoyl-2-phenylpropionaldehyde (MNXM3835) + NAD(+) (MNXM8) + H2O (WATER)
Mass and charge balanced.
Compounds:
- NADH (MNXM10; chebi:57945), C21H27N7O14P2, charge -2, SMILES NC(=O)C1=CN([C@@H]2O[C@H](COP(=O)([O-])OP(=O)([O-])OC[C@H]3O[C@@H](N4C=NC5=C4N=CN=C5N)[C@H](O)[C@@H]3O)[C@@H](O)[C@H]2O)C=CC1
- H(+) (MNXM1; mnx:PROTON), H, charge 1, SMILES [H+]
- 3-Carbamoyl-2-phenylpropionic acid (MNXM6085; chebi:80589), C10H11NO4, charge 0, SMILES NC(=O)OCC(C(=O)O)C1=CC=CC=C1
- 3-Carbamoyl-2-phenylpropionaldehyde (MNXM3835; chebi:80586), C10H11NO3, charge 0, SMILES NC(=O)OCC(C=O)C1=CC=CC=C1
- NAD(+) (MNXM8; chebi:57540), C21H26N7O14P2, charge -1, SMILES NC(=O)C1=CC=C[N+]([C@@H]2O[C@H](COP(=O)([O-])OP(=O)([O-])OC[C@H]3O[C@@H](N4C=NC5=C4N=CN=C5N)[C@H](O)[C@@H]3O)[C@@H](O)[C@H]2O)=C1
- H2O (WATER; mnx:WATER), H2O, charge 0, SMILES [H]O[H]
EC numbers: 1.2.1.5 (aldehyde dehydrogenase [NAD(P)(+)])

The same reaction in each source database:
- KEGG R08307 (3-carbamoyl-2-phenylpropionaldehyde:NAD+ oxidoreductase): 3-Carbamoyl-2-phenylpropionaldehyde + NAD+ + H2O <=> 3-Carbamoyl-2-phenylpropionic acid + NADH + H+
- ModelSEED rxn11835 (3-carbamoyl-2-phenylpropionaldehyde:NAD+ oxidoreductase; R08307): H2O + NAD + 3-Carbamoyl-2-phenylpropionaldehyde = NADH + 2 H+ + 3-Carbamoyl-2-phenylpropionic acid
